Organism: Homo sapiens
Modification: phosphorylation

Substrates and sites (the sources may list a subunit or partner of the modifying enzyme):
LYN: Tyr508 [HPRD, KEA, PhosphoSite, SIGNOR, phosphoELM; PMID 16497976, 18452278, 18669648, 18691976, 19651622, 19901323, 20068231, 8612628, 1722201, 9171348]
SIRPA: Tyr429 [PhosphoSite]; Tyr453 [PhosphoSite]

Enzyme: MATK
Protein name: Megakaryocyte-associated tyrosine-protein kinase